Glycerol degradation via glycerol kinase pathway in Francisella tularensis subsp. holarctica (strain OSU18)

Class: Polyol metabolism

Sub-pathway: sn-glycerol 3-phosphate from glycerol
Step 1 of 1: Glycerol kinase, gene glpK (FTH_1588), UniProt Q0BKK9, EC 2.7.1.30
  glycerol + ATP = sn-glycerol 3-phosphate + ADP + H(+) [RHEA:21644]
  Regulation: Inhibited by fructose 1,6-bisphosphate (FBP).
  Evidence for the pathway: by sequence model
